Reaction: CTP (MNXM1103718) + N-acetyl-beta-neuraminate (MNXM1106047) = CMP-N-acetyl-beta-neuraminate (MNXM1103953) + diphosphate (MNXM11)
Mass and charge balanced.
Compounds:
- CTP (MNXM1103718; chebi:37563), C9H12N3O14P3, charge -4, SMILES NC1=NC(=O)N([C@@H]2O[C@H](COP(=O)([O-])OP(=O)([O-])OP(=O)([O-])[O-])[C@@H](O)[C@H]2O)C=C1
- N-acetyl-beta-neuraminate (MNXM1106047; chebi:58705), C11H18NO9, charge -1, SMILES CC(=O)N[C@H]1[C@H]([C@H](O)[C@H](O)CO)O[C@](O)(C(=O)[O-])C[C@@H]1O
- CMP-N-acetyl-beta-neuraminate (MNXM1103953; chebi:57812), C20H29N4O16P, charge -2, SMILES CC(=O)N[C@H]1[C@H]([C@H](O)[C@H](O)CO)O[C@](OP(=O)([O-])OC[C@H]2O[C@@H](N3C=CC(N)=NC3=O)[C@H](O)[C@@H]2O)(C(=O)[O-])C[C@@H]1O
- diphosphate (MNXM11; chebi:33019), HO7P2, charge -3, SMILES [H]OP(=O)([O-])OP(=O)([O-])[O-]

The same reaction in each source database:
- BiGG: Diphosphate + CMP-N-acetylneuraminate = N-Acetylneuraminate + CTP C9H12N3O14P3
- MetaCyc: N-acetyl-beta-neuraminate + CTP => CMP-N-acetyl-beta-neuraminate + diphosphate
- ModelSEED: CTP + N-Acetyl-beta-neuraminate = PPi + H+ + CMP-N-acetylneuraminate
- VMH: N-acetylneuraminate + CTP => Diphosphate + CMP-N-acetyl-beta-neuraminate(2-)
- VMH: N-acetylneuraminate + CTP => CMP-N-acetyl-beta-neuraminate(2-) + Diphosphate

Names: CTP:N-acylneuraminate cytidylyltransferase; CMP sialic acid synthase, nuclear; CTP:N-acetylneuraminate cytidylyltransferase; R01117; N-acylneuraminate cytidylyltransferase
EC numbers: 2.7.7.43 (N-acylneuraminate cytidylyltransferase)
Source identifiers: BiGG ACNMCT, BiGG CMPSASn, MetaCyc RXN-9990, ModelSEED rxn15146, VMH CMPSAS, VMH CMPSASn
MetaNetX MNXR190117
